Curated chemical-gene interactions, Comparative Toxicogenomics Database
Organism: Sus scrofa

Effects on cell and tissue processes:
- the compound promotes the reaction [GCG protein results in increased glycogen catabolic process], in Hepatocytes, Cells, Cultured (PMID 6253273)
- [GCG protein co-treated with the compound] results in increased glycogen catabolic process, in Hepatocytes, Cells, Cultured (PMID 6253273)
- 2-methoxyidazoxan inhibits the reaction [the compound results in increased positive regulation of CREB transcription factor activity], in Kidney, Cell Line, Tumor (PMID 17680988)
- the compound results in increased positive regulation of CREB transcription factor activity, in Kidney, Cell Line, Tumor (PMID 17680988)

Compound: Epinephrine (MeSH D004837)
